# CUL4B-DDB1-GRWD1 complex

Organism: Homo sapiens
Source: CORUM
Cell line: HEK293 cells
Purification: coimmunoprecipitation
Reference: PMID 17041588

Subunits (3):
- CUL4B (cullin 4B): Cullin-4B
- DDB1 (damage specific DNA binding protein 1): DNA damage-binding protein 1
- GRWD1 (glutamate rich WD repeat containing 1): Glutamate-rich WD repeat-containing protein 1
